TVA-YJ-2 biosynthetic gene cluster from Streptomyces sp. NRRL S-87 (MIBiG BGC0002669)

Organism: Streptomyces sp. NRRL S-87 (NCBI taxon 1463920)
Biosynthetic class: ribosomal, RiPP
Locus: NZ_JOGB01000003.1, positions 260197-303140. Evidence linking the locus to the compound: Knock-out studies; Enzymatic assays
Annotation: completeness unknown, quality questionable.

Compounds
- TVA-YJ-2: SMILES CC1C(C(=O)NC(C(=O)NC(C(=O)NC(C(=O)NC(C(=O)NC=CS1)C(C2=C[N+](=CN2C)C)O)CC3=CC=CC=C3)C)C(C)C)NC(=O)C(C)NC(=S)C(C)NC(=S)C(C)NC(=O)C(C)NC(=S)C(CCSC)NC(=S)C(C(C)C)NC(=O)C(=O)C; database ids npatlas:NPA019832

Genes, in cluster order
- IF43_RS42015 (WP_199922668.1): hypothetical protein
- IF43_RS0103380 (WP_030193536.1): hypothetical protein
- tadA (IF43_RS0103390, WP_030193537.1): tRNA adenosine(34) deaminase TadA. predicted role: biosynthetic, additional; EC 3.5.4.33
- IF43_RS0103395 (WP_030193538.1): hypothetical protein
- IF43_RS0103400 (WP_030193539.1): hypothetical protein
- upp (IF43_RS0103405, WP_030193540.1): uracil phosphoribosyltransferase. EC 2.4.2.9
- IF43_RS0103410 (WP_037887244.1): LytR C-terminal domain-containing protein
- IF43_RS0103415 (WP_003955420.1): type II toxin-antitoxin system VapB family antitoxin
- IF43_RS0103420 (WP_030193546.1): DUF853 family protein
- opcA (IF43_RS0103425, WP_030193548.1): glucose-6-phosphate dehydrogenase assembly protein OpcA
- IF43_RS0103430: Fe-S cluster assembly protein HesB
- IF43_RS0103435 (WP_030193551.1): VOC family protein
- IF43_RS38895: helix-turn-helix domain-containing protein
- IF43_RS0103445 (WP_030193552.1): PIN domain nuclease
- IF43_RS0103450 (WP_030193554.1): type II toxin-antitoxin system VapB family antitoxin
- IF43_RS0103455 (WP_030193556.1): helicase-associated domain-containing protein
- IF43_RS0103460 (WP_234331921.1): hypothetical protein
- IF43_RS0103465 (WP_030193560.1): C1 family peptidase
- IF43_RS0103470 (WP_051794609.1): phytanoyl-CoA dioxygenase family protein. predicted role: biosynthetic, additional; domains PhyH
- IF43_RS0103475 (WP_030193564.1): TfuA-like protein. predicted role: biosynthetic; domains TfuA
- IF43_RS0103480 (WP_030193566.1): YcaO-like family protein. predicted role: biosynthetic; domains YcaO
- IF43_RS0103485 (WP_234331922.1): 50S ribosomal protein L11 methyltransferase
- IF43_RS40350 (WP_051794611.1): flavoprotein. predicted role: biosynthetic, additional; domains Flavoprotein
- IF43_RS40355 (WP_107048384.1): phosphotransferase. predicted role: biosynthetic; domains APH
- IF43_RS0103500 (WP_030193573.1): T3SS effector HopA1 family protein. predicted role: biosynthetic; domains HopA1
- IF43_RS0103505 (WP_030193576.1): phosphotransferase. predicted role: biosynthetic; domains APH
- tvaA (IF43_RS0103510, WP_107048385.1): thioviridamide family RiPP peptide
- IF43_RS0103520 (WP_030193583.1): DNA polymerase III subunit gamma and tau. EC 2.7.7.7
- purD (IF43_RS0103525, WP_030193586.1): phosphoribosylamine--glycine ligase. predicted role: biosynthetic, additional; domains ATP-grasp; EC 6.3.4.13
- IF43_RS0103530 (WP_030193589.1): membrane protein
- IF43_RS0103535 (WP_234331923.1): phosphoribosylamine--glycine ligase
- IF43_RS0103540 (WP_030193595.1): phosphoribosylaminoimidazolesuccinocarboxamide synthase. EC 6.3.2.6
- IF43_RS0103550 (WP_030193597.1): response regulator transcription factor. predicted role: regulatory
- IF43_RS0103555 (WP_030193600.1): histidine kinase. predicted role: regulatory
- IF43_RS0103560 (WP_030193602.1): ABC transporter permease
- IF43_RS0103565 (WP_030193605.1): ABC transporter ATP-binding protein. predicted role: transport
- IF43_RS0103580 (WP_030193607.1): Lsr2 family protein
- purS (IF43_RS0103585, WP_037887251.1): phosphoribosylformylglycinamidine synthase subunit PurS. EC 6.3.5.3
- purQ (IF43_RS0103590, WP_030193612.1): phosphoribosylformylglycinamidine synthase subunit PurQ
- purL (IF43_RS0103595, WP_030193614.1): phosphoribosylformylglycinamidine synthase subunit PurL. EC 6.3.5.3
- IF43_RS0103600 (WP_030193616.1): maleylpyruvate isomerase family mycothiol-dependent enzyme
- IF43_RS0103605 (WP_051794613.1): META domain-containing protein

References: PMID 35230829